The Ferrous Iron Uptake (FeoB) Family (TC 9.A.8)
================================================

Transporter Classification Database family. Class 9: Incompletely Characterized Transport Systems; subclass 9.A: Recognized transporters of unknown biochemical mechanism. 21 transport systems.

9.A.8.1.1  Ferrous iron uptake system, FeoAB. FeoB is the main transporter while FeoC is a transcriptional regulator. FeoA has a Src-Homology (SH3) domain (a β-barrel with two overlying α-helices) plus two extra α-helices not usually found in SH3 domains. FeoA interacts with the cytoplasmic domain of the conserved core portion of the FeoB transmembrane region, but may not function as a GTPase activator as previously proposed (Lau et al. 2012). FeoB transports Fe(II) from the periplasm to the cytoplasm, but the C-terminal domain can also bind Mn2+ and Zn2+ as well (Orzel et al. 2023).
  Example: FeoAB of E. coli FeoA (P0AEL3) FeoB (P33650) [Bacteria; archaea]
  Substrates: iron(2+), manganese(2+), zinc(2+)
  Proteins: feoB (P33650) - Fe(2+) transporter FeoB - Escherichia coli (strain K12) - 11 TMS - Cell inner membrane / Multi-pass membrane protein; feoA (P0AEL3) - Fe(2+) transport protein A - Escherichia coli (strain K12)
  Structures: 3HYR, 3HYT, 3I8S, 3I8X, 3I92, 2LX9, 4Q00, 4Q5I, 4R98
  PMIDs: 8407793, 9278503, 16738553, 12664169, 12446835, 15919996
  Pfam: PF07664, PF02421, PF07670

9.A.8.1.2  Ferrous iron uptake system Bacteria; archaeaFeoB of Helicobacter pylori
  Substrates: iron(2+)
  Protein: feoB (O25396) - Fe(2+) transporter FeoB - Helicobacter pylori (strain ATCC 700392 / 26695) (Campylobacter pylori) - 9 TMS - Cell inner membrane / Multi-pass membrane protein
  PMIDs: 9252185, 10931324
  Pfam: PF07664, PF02421, PF07670

9.A.8.1.3  Ferrous iron uptake systemBacteria; archaeaFeoB (slr1392) of Synechocystis PCC6803
  Substrates: iron(2+)
  Protein: feoB (P73182) - Fe(2+) transporter FeoB - Synechocystis sp. (strain ATCC 27184 / PCC 6803 / Kazusa) - 12 TMS - Cell membrane / Multi-pass membrane protein
  PMIDs: 8905231
  Pfam: PF07664, PF07670, PF01926

9.A.8.1.4  Ferrous iron uptake system, FeoB (Louvel et al., 2005)BacteriaFeoB of Leptospira biflexa (AAU93398)
  Substrates: iron(2+)
  Protein: feoB (Q5XPH7) - Fe(2+) transporter FeoB - Leptospira biflexa serovar Patoc (strain Patoc 1 / ATCC 23582 / Paris) - 9 TMS - Cell inner membrane / Multi-pass membrane protein
  PMIDs: 15838052, 18270594
  Pfam: PF07664, PF02421, PF07670

9.A.8.1.5  Ferrous iron (Fe2+) uptake system, FeoB1 (Dashper et al., 2005)BacteriaFeoB1 of Porphyromonas gingivalis (AAQ66162)
  Substrates: iron(2+)
  Protein: feoB2 (Q7MVL1) - Fe(2+) transporter FeoB homolog - Porphyromonas gingivalis (strain ATCC BAA-308 / W83) - 9 TMS - Cell inner membrane / Multi-pass membrane protein
  PMIDs: 12949112, 15901729
  Pfam: PF07664, PF02421, PF07670, PF01926

9.A.8.1.6  Manganous ion (Mn2+) uptake system, FeoB2 (Dashper et al., 2005)
  Example: FeoB2 of Porphyromonas gingivalis (AAQ66370) [Bacteria]
  Substrates: manganese(2+)
  Protein: feoB1 (Q7MV19) - Fe(2+) transport protein A/Fe(2+) transporter FeoB fusion protein - Porphyromonas gingivalis (strain ATCC BAA-308 / W83) - 9 TMS - Cell inner membrane / Multi-pass membrane protein
  PMIDs: 12949112, 15901729
  Pfam: PF04023, PF07664, PF02421, PF07670, PF01926

9.A.8.1.7  FeoAB of 704 and 84 aas, respectively (Uebe and Schüler 2016).
  Example: FeoAB of Magnetospirillum gryphiswaldense
  Substrates: iron(2+)
  Proteins: V6F2B2 - Ferrous iron transport protein B - Magnetospirillum gryphiswaldense MSR-1 v2 - 9 TMS - Cell inner membrane; V6F4V4 - FeoA1 - Magnetospirillum gryphiswaldense MSR-1 v2

9.A.8.1.8  The putative Fe2+ transport protein B, FeoB (COG3366 family)
  Example: FeoB of Archaeoglobus fulgidus (O29993) [Archaea]
  Substrates: iron(2+)
  Protein: O29993 - Iron (II) transporter (FeoB-1) - archaeoglobus fulgidus - 9 TMS - Cell membrane / Multi-pass membrane protein
  PMIDs: 9389475
  Pfam: PF07664, PF02421, PF07670, PF01926

9.A.8.1.9  Ferrous iron transport protein B homologArchaeaMJ0566 of Methanocaldococcus jannaschii
  Substrates: iron(2+)
  Protein: MJ0566 (Q57986) - Fe(2+) transporter FeoB - Methanocaldococcus jannaschii (strain ATCC 43067 / DSM 2661 / JAL-1 / JCM 10045 / NBRC 100440) (Methanococcus jannaschii) - 10 TMS - Cell membrane / Multi-pass membrane protein
  Structures: 2WJG, 2WJH, 2WJI, 2WJJ
  PMIDs: 8688087
  Pfam: PF07664, PF02421, PF07670, PF01926

9.A.8.1.10  FeoABC Fe2+ transporter (Hung et al., 2012). FeoA is a 75 aa protein homologous to the N-terminus of FeoB2 of Porphyromonas gingivalis (TC#9.A.8.1.6) and with some sequence similarity to an internal hydrophilic segment of the RND heavy metal porter, CzcA of Myxococcus xanthus (TC#2.A.6.1.7). Linkous et al. 2019 have determined the crystal structure of FeoA from Klebsiella pneumoniae (KpFeoA). The structure reveals an SH3-like domain that mediates interactions between neighboring polypeptides via hydrophobic intercalations into a Leu-rich surface ridge. Using docking of a small peptide corresponding to a postulated FeoB partner binding site, they demonstrated that KpFeoA can assume both "open" and "closed" conformations, controlled by binding at this Leu-rich ridge. They propose a model in which a "C-shaped" clamp along the FeoA surface mediates interactions with its partner protein, FeoB (Linkous et al. 2019).
  Example: FeoABC of Klebsiella pneumoniae FeoA (B5XTS8) FeoB (B5XTS7) FeoC (B5XTS6) [Bacteria]
  Substrates: iron(2+)
  Proteins: B5XTS8 - Ferrous iron transport protein A - Klebsiella pneumoniae (strain 342); B5XTS7 - Ferrous iron transport protein B - Klebsiella pneumoniae (strain 342) - 11 TMS; feoC (B5XTS6) - Probable [Fe-S]-dependent transcriptional repressor - Klebsiella variicola (strain 342) (Klebsiella pneumoniae)
  Structures: 4AWX

9.A.8.1.11  FeoB of 595 aas. The structure of the N-terminal GTPase domain has been determined by NMR (Deshpande et al. 2013). GTP hydrolysis has been reported to be required for transport activity.
  Example: FeoB of Gallionella capsiferriformans (strain ES-2) (Gallionella ferruginea capsiferriformans (strain ES-2)) [Proteobacteria]
  Substrates: iron(2+)
  Protein: D9SIP4 - Ferrous iron transport protein B - Gallionella capsiferriformans (strain ES-2) - 10 TMS
  Structures: 3W5I, 3W5J

9.A.8.1.12  Iron transporter, FeoB, of 751 aas and 9 putative TMSs with a C-terminal GTPase domain. Plays a key role in iron uptake and virulence. The crystal structure of the N-terminal cytosolic domain (NFeoB) is known (Petermann et al. 2010). The strucuture reveals a monomeric protein comprised of two separate sub-domains with GTPase and guanine-nucleotide dissociation inhibitor (GDI) functions, respectively. The GDI domain was found to display a novel fold, whereas the GTPase domain resembled that of known G domains. The crystalized protein was in the rarely observed nucleotide-free state.
  Example: FeoB of Legionella pneumophila, the causative agent of Legionnaires' disease [Proteobacteria]
  Substrates: iron(2+)
  Protein: feoB (Q5X1N2) - Fe(2+) transporter FeoB - Legionella pneumophila (strain Paris) - 9 TMS - Cell inner membrane / Multi-pass membrane protein

9.A.8.1.13  FepB of 827 aas and 9 TMSs. Fe2+ uptake system, probably driven by GTP (Veeranagouda et al. 2014).
  Example: FeoB of Bacteroides fragilis
  Substrates: iron(2+)
  Protein: E4VQD8 - Ferrous iron transport protein B - Bacteroides fragilis 3_1_12 - 9 TMS - Cell inner membrane

9.A.8.1.14  Ferrous iron ion uptake transporter of 669 aas and 10 TMSs in a 5 + 5 arrangement (C-terminal, with an N-terminal GTPase). Under anaerobic conditions FeoB is the major protein required for the uptake of iron into the cell and that it may play an important role in the C. perfringens pathogenesis (Awad et al. 2016).
  Example: FeoB of Clostridium perfringens
  Substrates: iron(2+)
  Protein: B1R5B7 - Ferrous iron transport protein B - Clostridium perfringens B str. ATCC 3626 - 10 TMS - Cell membrane

9.A.8.1.15  FeoB of 766 aas and 10 TMSs, a potential GTP hydrolysis-driven active transporter or GTP-activated iron uptake channel. The membrane domain of the trimeric FeoB forms a central pore lined by highly conserved cysteine residues. This pore aligns with a central pore in the N-terminal GTPase domain (G-domain) which is lined by aspartyl residues. Biochemical analyses revealed a putative iron sensor domain that could connect GTP binding/hydrolysis to the opening of the pore. Thus, FeoB may be a GTP-gated channel or GTP hydrolysis-driven primary active transporter (Seyedmohammad et al. 2016).
  Example: FeoB of Pseudomonas aeruginosa
  Substrates: iron(2+)
  Protein: W1MMS7 - Ferrous iron transport protein B - Pseudomonas aeruginosa VRFPA03 - 11 TMS - Cell inner membrane

9.A.8.1.16  FeoA2/B2 of 78 and 788 aas, respectively.
  Example: FeoA2B2 of Magnetospirillum gryphiswaldense MSR-1 v2
  Proteins: V6EW69 - Ferrous iron transport protein B - Magnetospirillum gryphiswaldense MSR-1 v2 - 11 TMS; V6EWG3 - Ferrous iron transport protein A2 - Magnetospirillum gryphiswaldense MSR-1 v2 - 1 TMS

9.A.8.1.17  Putative FeoB homologue of 440 aas and 11 TMSs in a 3 + 3 + 5 TMS arrangement. It may function with a putative GTP-binding protein EngB. This proposed system is lacking a five-helix helical domain, which however, other proteins in this family also lack.
  Example: FeoB homologue + GTPase of Candidatus Thorarchaeota archaeon
  Substrates: iron(2+)
  Proteins: OLS19477 - OLS19477.1 hypothetical protein ThorAB25_29240 - Candidatus Thorarchaeota archaeon AB_25 - 11 TMS; OLS24375 - OLS24375.1 putative GTP-binding protein EngB - Candidatus Thorarchaeota archaeon AB_25

9.A.8.1.18  FeoABC ferrous iron (Fe2+) uptake system. All three subunits are required for activity (Gómez-Garzón et al. 2022). Subunits FeoA and FeoC are the same size and show very similar hydrophathy plots. Many Feo transport systems lack a FeoC subunit (e.g., see 9.A.8.1.19), and mutations in FeoA can eliminate the need for FeoC (see family description; Gómez-Garzón et al. 2022).
  Example: FeoABC of Vibrio cholerae serotype O1 FeoA, 76 aas and possibly 1 central TMS, C3LP28 FeoB, 758 aas and 9 or 10 TMSs, C3LP27 FeoC, 76 aas and possibly 1 central TMS, C3LP26
  Substrates: iron(2+)
  Proteins: C3LP27 - Ferrous iron transport protein B - Vibrio cholerae serotype O1 (strain M66-2) - 9 TMS - Cell inner membrane; C3LP28 - Ferrous iron transport protein A - Vibrio cholerae serotype O1 (strain M66-2); C3LP26 - FeoC domain-containing protein - Vibrio cholerae serotype O1 (strain M66-2)

9.A.8.1.19  FeoBA ferrous iron uptake system. There is no FeoC in this systems (Gómez-Garzón et al. 2022).
  Example: FeoBA of Shewanella oneidensis (strain MR-1) FeoB, 764 aas and 9 or 10 TMSs, Q8EG28 FeoA, 76 aas and 0 TMSs, Q8EG29
  Substrates: iron(2+)
  Proteins: Q8EG28 - Ferrous iron transport protein B - Shewanella oneidensis (strain MR-1) - 9 TMS - Cell inner membrane; Q8EG29 - Ferrous iron transport protein A FeoA - Shewanella oneidensis (strain MR-1)

9.A.8.1.20  FeoC-like transcriptional regulator of 95 aas. The N-terminal domain is the FeoC domain.
  Example: FeoC-like Tx regulator of Microbispora oryzae
  Protein: WP_230985159 - WP_230985159.1 FeoC-like transcriptional regulator - Microbispora oryzae

9.A.8.1.21  FeoB of 776 aas and 9 TMSs in a 6 (residues 295 - 530) + 3 (residues 680 - 776) TMS arrangement. Down-regulation of iron/zinc ion transporters and toxin synthesis in Microcystis aeruginosa exposed to 5,4'-dihydroxyflavone has been documented (Yu et al. 2023).
  Example: FeoB of Microcystis aeruginosa
  Substrates: iron(2+)
  Protein: L7E2Q2 - Ferrous iron transport protein B - Microcystis aeruginosa TAIHU98 - 9 TMS - Cell inner membrane / Multi-pass membrane protein